Module: Multidrug resistance, efflux pump NorB
KEGG module M00702
Class: Signature modules > Gene set > Drug resistance

[Required orthologs, block by block]
1. MarR family transcriptional regulator, multiple gene regulator MgrA (mgrA, K18906) or GntR family transcriptional regulator, regulator for abcA and norABC (norG, K18907)
2. MFS transporter, DHA2 family, multidrug resistance protein (norB, norC, K08170)

[Logical definition]
(K18906,K18907) K08170

[Comment]
Resistance mechanism: limitation of drug accumulation as a result of active drug efflux

[References]
Truong-Bolduc QC et al. MgrA is a multiple regulator of two new efflux pumps in Staphylococcus aureus. J Bacteriol 187:2395-405 (2005) doi:10.1128/JB.187.7.2395-2405.2005
Truong-Bolduc QC and Hooper DC. The transcriptional regulators NorG and MgrA modulate resistance to both quinolones and beta-lactams in Staphylococcus aureus. J Bacteriol 189:2996-3005 (2007) doi:10.1128/JB.01819-06
Truong-Bolduc QC et al. Transcriptional profiling analysis of the global regulator NorG, a GntR-like protein of Staphylococcus aureus. J Bacteriol 193:6207-14 (2011) doi:10.1128/JB.05847-11
Fernandez L and Hancock RE. Adaptive and mutational resistance: role of porins and efflux pumps in drug resistance. Clin Microbiol Rev 25:661-81 (2012) doi:10.1128/CMR.00043-12
